Membrane Lipid Metabolism in Escherichia coli IAI1
Subsystem of iECIAI1_1343, a genome-scale metabolic model of Escherichia coli IAI1. It holds 52 reactions and 14 genes.
The model file names no subsystems; reactions are grouped by the subsystem or pathway that their identifiers have in BiGG, VMH, KEGG or MetaCyc, so a group may be only a fragment of its pathway.

1. Acyl-CoA dehydrogenase (butanoyl-CoA) (ACOAD1f), EC 1.3.99.3, 1.3.8.1, 1.3.99.-, 1.3.3.6, 1.3.8.7
   Butanoyl-CoA + FAD <-> Crotonoyl-CoA + FADH2  (cytosol)
   Genes: fadE
   Rhea 24006, 30733; KEGG R01175; MetaNetX MNXR95302

2. 3-hydroxyacyl-CoA dehydratase (3-hydroxybutanoyl-CoA) (ECOAH1), EC 4.2.1.150, 4.2.1.17, 4.2.1.55
   (S)-3-Hydroxybutanoyl-CoA <-> Crotonoyl-CoA + H2O  (cytosol)
   Genes: fadB or yfcX
   Rhea 26559, 26558; KEGG R03026; MetaNetX MNXR97883

3. Acyl-CoA dehydrogenase (hexanoyl-CoA) (ACOAD2f), EC 1.3.99.3
   FAD + Hexanoyl-CoA (n-C6:0CoA) <-> FADH2 + Trans-Hex-2-enoyl-CoA  (cytosol)
   Genes: fadE
   MetaNetX MNXR95303

4. 3-hydroxyacyl-CoA dehydratase (3-hydroxyhexanoyl-CoA) (ECOAH2), EC 4.2.1.17, 4.2.1.74
   (S)-3-Hydroxyhexanoyl-CoA <-> H2O + Trans-Hex-2-enoyl-CoA  (cytosol)
   Genes: fadB or yfcX
   Rhea 30548, 30547; KEGG R04749; MetaNetX MNXR97886

5. Acyl-CoA dehydrogenase (octanoyl-CoA) (ACOAD3f), EC 1.3.99.3, 1.3.99.-, 1.3.3.6, 1.3.8.8, 1.3.8.7
   FAD + Octanoyl-CoA (n-C8:0CoA) <-> FADH2 + Trans-Oct-2-enoyl-CoA  (cytosol)
   Genes: fadE
   Rhea 48182, 30945; KEGG R03777; MetaNetX MNXR95304

6. 3-hydroxyacyl-CoA dehydratase (3-hydroxyoctanoyl-CoA) (ECOAH3), EC 4.2.1.17, 4.2.1.74
   (S)-3-Hydroxyoctanoyl-CoA <-> H2O + Trans-Oct-2-enoyl-CoA  (cytosol)
   Genes: fadB or yfcX
   Rhea 31202, 31200; KEGG R04746; MetaNetX MNXR97888

7. Acyl-CoA dehydrogenase (decanoyl-CoA) (ACOAD4f), EC 1.3.99.3
   Decanoyl-CoA (n-C10:0CoA) + FAD <-> Trans-Dec-2-enoyl-CoA + FADH2  (cytosol)
   Genes: fadE
   MetaNetX MNXR95298

8. 3-hydroxyacyl-CoA dehydratase (3-hydroxydecanoyl-CoA) (ECOAH4), EC 4.2.1.17, 4.2.1.74
   (S)-3-Hydroxydecanoyl-CoA <-> Trans-Dec-2-enoyl-CoA + H2O  (cytosol)
   Genes: fadB or yfcX
   Rhea 31193, 31191; KEGG R04744; MetaNetX MNXR97889

9. Acyl-CoA dehydrogenase (dodecanoyl-CoA) (ACOAD5f), EC 1.3.99.3, 1.3.99.-, 1.3.3.6, 1.3.8.8, 1.3.8.7
   Dodecanoyl-CoA (n-C12:0CoA) + FAD <-> Trans-Dodec-2-enoyl-CoA + FADH2  (cytosol)
   Genes: fadE
   Rhea 47298, 47296; KEGG R03857; MetaNetX MNXR95299

10. 3-hydroxyacyl-CoA dehydratase (3-hydroxydodecanoyl-CoA) (ECOAH5), EC 4.2.1.17, 4.2.1.74
   (S)-3-Hydroxydodecanoyl-CoA <-> Trans-Dodec-2-enoyl-CoA + H2O  (cytosol)
   Genes: fadB or yfcX
   Rhea 31078, 31075; KEGG R04170; MetaNetX MNXR97890

11. Acyl-CoA dehydrogenase (tetradecanoyl-CoA) (ACOAD6f), EC 1.3.99.3, 1.3.8.9, 1.3.99.-, 1.3.3.6, 1.3.8.8, 1.3.8.7
   FAD + Tetradecanoyl-CoA (n-C14:0CoA) <-> FADH2 + Trans-Tetradec-2-enoyl-CoA  (cytosol)
   Genes: fadE
   Rhea 28361, 28358; KEGG R03990; MetaNetX MNXR95300

12. 3-hydroxyacyl-CoA dehydratase (3-hydroxytetradecanoyl-CoA) (ECOAH6), EC 4.2.1.17, 4.2.1.74
   (S)-3-Hydroxytetradecanoyl-CoA <-> H2O + Trans-Tetradec-2-enoyl-CoA  (cytosol)
   Genes: fadB or yfcX
   Rhea 31173, 31171; KEGG R04740; MetaNetX MNXR97891

13. 3-cis-2-trans-enoyl-CoA isomerase (CTECOAI6_copy1), EC 5.3.3.8
   Tetradecenoyl-CoA (n-C14:1CoA) <-> Trans-Tetradec-2-enoyl-CoA  (cytosol)
   Genes: fadB
   MetaNetX MNXR96940

14. Acyl-CoA dehydrogenase (octadecanoyl-CoA) (ACOAD8f)
   FAD + Stearoyl-CoA (n-C18:0CoA) <-> FADH2 + Trans-Octadec-2-enoyl-CoA  (cytosol)
   Genes: fadE
   Rhea 40846, 47240; MetaNetX MNXR95317

15. 3-cis-2-trans-enoyl-CoA isomerase (CTECOAI8_copy1), EC 5.3.3.8
   Octadecenoyl-CoA (n-C18:1CoA) <-> Trans-Octadec-2-enoyl-CoA  (cytosol)
   Genes: fadB
   MetaNetX MNXR96942

16. 3-hydroxyacyl-CoA dehydratase (3-hydroxyoctadecanoyl-CoA) (ECOAH8), EC 4.2.1.134, 4.2.1.17
   (S)-3-Hydroxyoctadecanoyl-CoA <-> H2O + Trans-Octadec-2-enoyl-CoA  (cytosol)
   Genes: fadB or yfcX
   MetaNetX MNXR97893

17. 3-cis-2-trans-enoyl-CoA isomerase (CTECOAI7_copy1), EC 5.3.3.8
   Hexadecenoyl-CoA (n-C16:1CoA) <-> Trans-Hexadec-2-enoyl-CoA  (cytosol)
   Genes: fadB
   MetaNetX MNXR96941

18. 3-hydroxyacyl-CoA dehydratase (3-hydroxyhexadecanoyl-CoA) (ECOAH7), EC 4.2.1.17, 4.2.1.74
   (S)-3-Hydroxyhexadecanoyl-CoA <-> H2O + Trans-Hexadec-2-enoyl-CoA  (cytosol)
   Genes: fadB or yfcX
   Rhea 31163, 31166; KEGG R04738; MetaNetX MNXR97892

19. Acyl-CoA dehydrogenase (hexadecanoyl-CoA) (ACOAD7f), EC 1.3.99.3, 1.3.8.9, 1.3.99.-, 1.3.3.6, 1.3.8.8, 1.3.8.7
   FAD + Palmitoyl-CoA (n-C16:0CoA) <-> FADH2 + Trans-Hexadec-2-enoyl-CoA  (cytosol)
   Genes: fadE
   Rhea 43449, 30748; KEGG R01279; MetaNetX MNXR95301

20. 3-cis-2-trans-enoyl-CoA isomerase (CTECOAI8_copy2), EC 5.3.3.8
   Octadecenoyl-CoA (n-C18:1CoA) -> Trans-Octadec-2-enoyl-CoA  (cytosol)
   Genes: fadB
   MetaNetX MNXR96942

21. 3-cis-2-trans-enoyl-CoA isomerase (CTECOAI7_copy2), EC 5.3.3.8
   Hexadecenoyl-CoA (n-C16:1CoA) -> Trans-Hexadec-2-enoyl-CoA  (cytosol)
   Genes: fadB
   MetaNetX MNXR96941

22. 3-cis-2-trans-enoyl-CoA isomerase (CTECOAI6_copy2), EC 5.3.3.8
   Tetradecenoyl-CoA (n-C14:1CoA) -> Trans-Tetradec-2-enoyl-CoA  (cytosol)
   Genes: fadB
   MetaNetX MNXR96940

23. Acetyl-CoA C-acetyltransferase (ACACT1r), EC 2.3.1.9
   2 Acetyl-CoA <-> Acetoacetyl-CoA + CoA  (cytosol)
   Genes: yfcY or fadA
   Rhea 21038, 21037; KEGG R00238; MetaNetX MNXR95194

24. 3-hydroxyacyl-CoA dehydrogenase (acetoacetyl-CoA) (HACD1), EC 1.1.1.35
   Acetoacetyl-CoA + H+ + NADH <-> (S)-3-Hydroxybutanoyl-CoA + NAD+  (cytosol)
   Genes: fadB or yfcX
   Rhea 30801, 30802; KEGG R01975; MetaNetX MNXR100541

25. 3-hydroxyacyl-CoA dehydrogenase (acetoacetyl-CoA) (HACD1i), EC 1.1.1.35
   (S)-3-Hydroxybutanoyl-CoA + NAD+ -> Acetoacetyl-CoA + H+ + NADH  (cytosol)
   Genes: fadB or yfcX
   Rhea 30801, 30802; KEGG R01975; MetaNetX MNXR100541

26. Acetyl-CoA C-acyltransferase (butanoyl-CoA) (r) (ACACT2r), EC 2.3.1.9, 2.3.1.16
   Acetyl-CoA + Butanoyl-CoA <-> 3-Oxohexanoyl-CoA + CoA  (cytosol)
   Genes: yfcY or fadA
   Rhea 31114, 31113; KEGG R01177; MetaNetX MNXR95196

27. 3-hydroxyacyl-CoA dehydrogenase (3-oxohexanoyl-CoA) (HACD2), EC 1.1.1.35, 1.1.1.211
   3-Oxohexanoyl-CoA + H+ + NADH <-> (S)-3-Hydroxyhexanoyl-CoA + NAD+  (cytosol)
   Genes: fadB or yfcX
   Rhea 31145, 31144; KEGG R04748; MetaNetX MNXR100543

28. 3-hydroxyacyl-CoA dehydrogenase (3-oxohexanoyl-CoA) (HACD2i), EC 1.1.1.35, 1.1.1.211
   (S)-3-Hydroxyhexanoyl-CoA + NAD+ -> 3-Oxohexanoyl-CoA + H+ + NADH  (cytosol)
   Genes: fadB or yfcX
   Rhea 31145, 31144; KEGG R04748; MetaNetX MNXR100543

29. Acetyl-CoA C-acyltransferase (hexanoyl-CoA) (r) (ACACT3r), EC 2.3.1.9
   Acetyl-CoA + Hexanoyl-CoA (n-C6:0CoA) <-> 3-Oxooctanoyl-CoA + CoA  (cytosol)
   Genes: yfcY or fadA
   MetaNetX MNXR95197

30. 3-hydroxyacyl-CoA dehydrogenase (3-oxooctanoyl-CoA) (HACD3), EC 1.1.1.35, 1.1.1.211
   3-Oxooctanoyl-CoA + H+ + NADH <-> (S)-3-Hydroxyoctanoyl-CoA + NAD+  (cytosol)
   Genes: fadB or yfcX
   Rhea 31196, 31198; KEGG R04745; MetaNetX MNXR100544

31. 3-hydroxyacyl-CoA dehydrogenase (3-oxooctanoyl-CoA) (HACD3i), EC 1.1.1.35, 1.1.1.211
   (S)-3-Hydroxyoctanoyl-CoA + NAD+ -> 3-Oxooctanoyl-CoA + H+ + NADH  (cytosol)
   Genes: yfcX or fadB
   Rhea 31196, 31198; KEGG R04745; MetaNetX MNXR100544

32. Acetyl-CoA C-acyltransferase (octanoyl-CoA) (r) (ACACT4r), EC 2.3.1.9, 2.3.1.16
   Acetyl-CoA + Octanoyl-CoA (n-C8:0CoA) <-> 3-Oxodecanoyl-CoA + CoA  (cytosol)
   Genes: yfcY or fadA
   Rhea 31087, 31089; KEGG R03778; MetaNetX MNXR95198

33. 3-hydroxyacyl-CoA dehydrogenase (3-oxodecanoyl-CoA) (HACD4), EC 1.1.1.35, 1.1.1.211
   3-Oxodecanoyl-CoA + H+ + NADH <-> (S)-3-Hydroxydecanoyl-CoA + NAD+  (cytosol)
   Genes: fadB or yfcX
   Rhea 31190, 31187; KEGG R04743; MetaNetX MNXR100545

34. 3-hydroxyacyl-CoA dehydrogenase (3-oxodecanoyl-CoA) (HACD4i), EC 1.1.1.35, 1.1.1.211
   (S)-3-Hydroxydecanoyl-CoA + NAD+ -> 3-Oxodecanoyl-CoA + H+ + NADH  (cytosol)
   Genes: fadB or yfcX
   Rhea 31190, 31187; KEGG R04743; MetaNetX MNXR100545

35. Acetyl-CoA C-acyltransferase (decanoyl-CoA) (r) (ACACT5r), EC 2.3.1.9
   Acetyl-CoA + Decanoyl-CoA (n-C10:0CoA) <-> 3-Oxododecanoyl-CoA + CoA  (cytosol)
   Genes: yfcY or fadA
   MetaNetX MNXR95199

36. 3-hydroxyacyl-CoA dehydrogenase (3-oxododecanoyl-CoA) (HACD5), EC 1.1.1.35, 1.1.1.211
   3-Oxododecanoyl-CoA + H+ + NADH <-> (S)-3-Hydroxydodecanoyl-CoA + NAD+  (cytosol)
   Genes: fadB or yfcX
   Rhea 31182, 31181; KEGG R04741; MetaNetX MNXR100546

37. 3-hydroxyacyl-CoA dehydrogenase (3-oxododecanoyl-CoA) (HACD5i), EC 1.1.1.35, 1.1.1.211
   (S)-3-Hydroxydodecanoyl-CoA + NAD+ -> 3-Oxododecanoyl-CoA + H+ + NADH  (cytosol)
   Genes: fadB or yfcX
   Rhea 31182, 31181; KEGG R04741; MetaNetX MNXR100546

38. Acetyl-CoA C-acyltransferase (dodecanoyl-CoA) (r) (ACACT6r), EC 2.3.1.9, 2.3.1.16
   Acetyl-CoA + Dodecanoyl-CoA (n-C12:0CoA) <-> 3-Oxotetradecanoyl-CoA + CoA  (cytosol)
   Genes: yfcY or fadA
   Rhea 31093, 31094; KEGG R03858; MetaNetX MNXR95201

39. 3-hydroxyacyl-CoA dehydrogenase (3-oxotetradecanoyl-CoA) (HACD6), EC 1.1.1.35, 1.1.1.211
   3-Oxotetradecanoyl-CoA + H+ + NADH <-> (S)-3-Hydroxytetradecanoyl-CoA + NAD+  (cytosol)
   Genes: fadB or yfcX
   Rhea 31169, 31167; KEGG R04739; MetaNetX MNXR100547

40. 3-hydroxyacyl-CoA dehydrogenase (3-oxotetradecanoyl-CoA) (HACD6i), EC 1.1.1.35, 1.1.1.211
   (S)-3-Hydroxytetradecanoyl-CoA + NAD+ -> 3-Oxotetradecanoyl-CoA + H+ + NADH  (cytosol)
   Genes: fadB or yfcX
   Rhea 31169, 31167; KEGG R04739; MetaNetX MNXR100547

41. Acetyl-CoA C-acyltransferase (tetradecanoyl-CoA) (r) (ACACT7r), EC 2.3.1.9, 2.3.1.16, 2.3.1.155
   Acetyl-CoA + Tetradecanoyl-CoA (n-C14:0CoA) <-> 3-Oxohexadecanoyl-CoA + CoA  (cytosol)
   Genes: yfcY or fadA
   Rhea 18163, 18164; KEGG R03991; MetaNetX MNXR95203

42. 3-hydroxyacyl-CoA dehydrogenase (3-oxohexadecanoyl-CoA) (HACD7), EC 1.1.1.35, 1.1.1.211
   3-Oxohexadecanoyl-CoA + H+ + NADH <-> (S)-3-Hydroxyhexadecanoyl-CoA + NAD+  (cytosol)
   Genes: fadB or yfcX
   Rhea 31161, 31160; KEGG R04737; MetaNetX MNXR100548

43. 3-hydroxyacyl-CoA dehydrogenase (3-oxohexadecanoyl-CoA) (HACD7i), EC 1.1.1.35, 1.1.1.211
   (S)-3-Hydroxyhexadecanoyl-CoA + NAD+ -> 3-Oxohexadecanoyl-CoA + H+ + NADH  (cytosol)
   Genes: fadB or yfcX
   Rhea 31161, 31160; KEGG R04737; MetaNetX MNXR100548

44. Acetyl-CoA carboxylase (ACCOAC), EC 6.4.1.2
   Acetyl-CoA + ATP C10H12N5O13P3 + Bicarbonate -> ADP C10H12N5O10P2 + H+ + Malonyl CoA C24H33N7O19P3S + Phosphate  (cytosol)
   Genes: accA and accD and accB and accC
   Rhea 11308, 11311; KEGG R00742; MetaNetX MNXR95219

45. Malonyl-CoA-ACP transacylase (MCOATA), EC 2.3.1.85, 2.3.1.86, 2.3.1.0, 2.3.1.39, 2.3.1.-
   Acyl carrier protein + Malonyl CoA C24H33N7O19P3S <-> CoA + Malonyl-[acyl-carrier protein]  (cytosol)
   Genes: acpP and fabD
   KEGG R01626; MetaNetX MNXR101421

46. Beta-ketoacyl-ACP synthase (KAS14), EC 2.3.1.180, 2.3.1.85, 2.3.1.86, 2.3.1.179, 2.3.1.-, 2.3.1.41
   Acetyl-ACP + H+ + Malonyl-[acyl-carrier protein] -> Acyl carrier protein + Acetoacetyl-ACP + CO2  (cytosol)
   Genes: fabB or fabF
   KEGG R04355; MetaNetX MNXR100912

47. Acetyl-CoA ACP transacylase (ACOATA), EC 2.3.1.180, 2.3.1.85, 2.3.1.86, 2.3.1.179, 2.3.1.-, 2.3.1.38, 2.3.1.41
   Acyl carrier protein + Acetyl-CoA <-> Acetyl-ACP + CoA  (cytosol)
   Genes: acpP and fabH
   KEGG R01624; MetaNetX MNXR95376

48. Beta-ketoacyl-ACP synthase (2) (KAS15), EC 2.3.1.180
   Acetyl-CoA + H+ + Malonyl-[acyl-carrier protein] -> Acetoacetyl-ACP + CO2 + CoA  (cytosol)
   Genes: fabH
   KEGG R10707; MetaNetX MNXR100913

49. Malonyl-ACP decarboxylase (MACPD), EC 4.1.1.87
   H+ + Malonyl-[acyl-carrier protein] -> Acetyl-ACP + CO2  (cytosol)
   Genes: fabB
   KEGG R09482; MetaNetX MNXR101327

50. Acetyl-CoA acyltransferase (hexadecanoyl-CoA), (r) (ACACT8r)
   3-Oxooctadecanoyl-CoA + CoA <-> Acetyl-CoA + Palmitoyl-CoA (n-C16:0CoA)  (cytosol)
   Genes: yfcY or fadA
   Rhea 35282, 35280; MetaNetX MNXR95204

51. 3-hydroxyacyl-CoA dehydrogenase (3-oxooctadecanoyl-CoA), peroxisomal (HACD8), EC 1.1.1.35
   3-Oxooctadecanoyl-CoA + H+ + NADH <-> (S)-3-Hydroxyoctadecanoyl-CoA + NAD+  (cytosol)
   Genes: fadB or yfcX
   MetaNetX MNXR100549

52. 3-hydroxyacyl-CoA dehydrogenase (3-oxooctadecanoyl-CoA) (HACD8i), EC 1.1.1.35
   (S)-3-Hydroxyoctadecanoyl-CoA + NAD+ -> 3-Oxooctadecanoyl-CoA + H+ + NADH  (cytosol)
   Genes: fadB or yfcX
   MetaNetX MNXR100549

Genes: yfcY, fadA, accA, accD, accB, accC, acpP, fabH, fadB, yfcX, fabB, fabF, fabD, fadE